Relations of Homo sapiens CTRC in Comparative Toxicogenomics Database, through Pathway Commons

CTRC is affected by Licochalcone B [PMID 33647349]; aflatoxin B1 [PMID 30157460]; aristolochic acid A [PMID 33212167]; benzo[a]pyrene [PMID 27901495]; ozone [PMID 35430440]; valproic acid [PMID 29154799].